Organism: Pseudomonas aeruginosa PAO1
Location: Cytoplasmic Membrane
General function: protein targeting, protein secretion

Protein: flagellar biosynthetic protein FliR (fliR, PA1448)